A lipid-related gene of Arabidopsis thaliana (LIPID MAPS Proteome Database).

Summary: Encodes a phosphatidylinositol polyphosphate 5-phosphatase. It can dephosphorylate PI(4,5)P2, PI(3,5)P2, and PI(3,4,5)P3, but, it is not active against PI(5)P or the water soluble inositol(1,4,5)P3 or inositol(1,3,4,5)P4. The transcript levels for this gene rise in response to auxin, ABA, and JA.
GO process: phosphatidylinositol dephosphorylation (IEA)
Domains: Endonuclease/exonuclease/phosphatase; Inositol polyphosphate-related phosphatase

Together, these records describe 5PTASE11, Type I inositol-1,4,5-trisphosphate 5-phosphatase 11 (Arabidopsis thaliana).